Kat2a: innate immunity interactions
Curated in InnateDB. Organism: Mus musculus.

Alpl interacts with Kat2a (physical association; Alpl dna). chromatin immunoprecipitation assay, fibroblast, embryonic fibroblast cell line, PMID 22270475